BREAKFIELD_ADJUSTED_XXX-MIR172CX2
Arabidopsis thaliana, PlantGSEA

Predicted and Adjusted targets of ath-miR172c-star according to Breakfield et al., Genome Research 2011.

Collection: other

Genes (25):
AT1G29850, ADR1, AT5G62030, ADR1-L1, AT2G04865, MIR172e, AT4G23880, MIR172c, scpl28, ACA11, AT1G69510, MIR172a, VPS20.1, AT1G35610, ABCC2, AT5G16730, ABCG9, RABA1i, CID12, MIR172b, AT2G37840, ELF7, MIR172d, SR34, AT4G24830
